AHCYL2: pathway-derived functional interactions
Reactome functional interaction network. Organism: Homo sapiens.

AHCYL2 acts on [activation] SLC4A4.